MNXR190581: Adentylate kinase (GTP)

Reaction: GDP (MNXM1103285) + ADP (MNXM40333) = GTP (MNXM1103553) + AMP (MNXM728294)
Mass and charge balanced.
Compounds:
- GDP (MNXM1103285; chebi:58189), C10H12N5O11P2, charge -3, SMILES NC1=NC2=C(N=CN2[C@@H]2O[C@H](COP(=O)([O-])OP(=O)([O-])[O-])[C@@H](O)[C@H]2O)C(=O)N1
- ADP (MNXM40333; chebi:456216), C10H12N5O10P2, charge -3, SMILES NC1=NC=NC2=C1N=CN2[C@@H]1O[C@H](COP(=O)([O-])OP(=O)([O-])[O-])[C@@H](O)[C@H]1O
- GTP (MNXM1103553; chebi:37565), C10H12N5O14P3, charge -4, SMILES NC1=NC2=C(N=CN2[C@@H]2O[C@H](COP(=O)([O-])OP(=O)([O-])OP(=O)([O-])[O-])[C@@H](O)[C@H]2O)C(=O)N1
- AMP (MNXM728294; chebi:456215), C10H12N5O7P, charge -2, SMILES NC1=NC=NC2=C1N=CN2[C@@H]1O[C@H](COP(=O)([O-])[O-])[C@@H](O)[C@H]1O
EC numbers: 2.7.4.10 (nucleoside-triphosphate--adenylate kinase); 2.7.4.4 (nucleoside-phosphate kinase); 2.7.4.8 (guanylate kinase)

The same reaction in each source database:
- BiGG ADK3 (Adentylate kinase (GTP)): ADP C10H12N5O10P2 + GDP C10H12N5O11P2 = AMP C10H12N5O7P + GTP C10H12N5O14P3
- BiGG ADK3m (Adentylate kinase GTP): ADP C10H12N5O10P2 + GDP C10H12N5O11P2 = AMP C10H12N5O7P + GTP C10H12N5O14P3
- MetaCyc RXN-14074: GTP + AMP <=> GDP + ADP
- Rhea 29863: GTP + AMP = GDP + ADP
- SABIO-RK 14623: AMP + GTP = ADP + GDP
- ModelSEED rxn08066 (adentylate kinase (GTP); ADK3; Adenylate kinase 2): AMP + GTP + H+ = ADP + GDP
- ModelSEED rxn30084 (Adenylate kinase 2; ADK2_2; adentylate kinase (GTP)): AMP + GTP + H+ = ADP + GDP
- VMH ADK3: AMP + GTP => ADP + GDP
- VMH ADK3m: AMP + GTP => ADP + GDP
